Decreased, packaged serotonin
Key event 1324, AOP-Wiki

Level of organisation: Molecular
Upstream events: Decreased, intracellular serotonin
Downstream events: Decreased, synaptic release

Part of:
- Network of SSRIs (selective serotonin reuptake inhibitors) (AOP 214, as key event)
- Mental stress to depression (AOP 221, as key event)
- Mental stress to agitation (AOP 222, as key event)
- SSRI (Selective serotonin reuptake inhibitor) to hypertension (AOP 226, as key event)